RNF7: pathway-derived functional interactions
Reactome functional interaction network. Organism: Homo sapiens.

RNF7 acts on [catalysis, shared input] RPS27A, UBA52, UBB, UBC, UBE2D1, UBE2D2, UBE2D3.
RNF7 is acted on by [catalysis] COPS2, COPS3, COPS4, COPS5, COPS6, COPS7A, COPS7B, COPS8, GPS1.
RNF7 is functionally linked, without direction, to [same complex, shared input] CAND1, CCDC22, COMMD1, CSF3, CSF3R, CUL5, DCUN1D1, ELOB, ELOC, HCK, JAK1, JAK2, LYN, NEDD8, SOCS1, SOCS3, SYK, TYK2, UBE2F.
RNF7 is functionally linked, without direction, to [same complex] ANKRD9, ASB1, ASB10, ASB11, ASB12, ASB13, ASB14, ASB15, ASB16, ASB17, ASB18, ASB2, ASB3, ASB4, ASB5, ASB6, ASB7, ASB8, ASB9, CISH, LRRC41, NEURL2, SOCS2, SOCS5, SOCS6, SPSB1, SPSB2, SPSB3, SPSB4, TULP4, WSB1, WSB2.